MNXR106314: ATP-binding Cassette (ABC)

Reaction: H(+) [side 1] + ADP [side 1] + (9Z,12Z)-octadecadienoyl-CoA [side 2] + phosphate [side 1] = ATP [side 1] + (9Z,12Z)-octadecadienoyl-CoA [side 1] + H2O [side 1]
Mass and charge balanced. Transport between compartments.
EC numbers: 3.A.1.203.3

The same reaction in each source database:
- BiGG r2502 (ATP-binding Cassette (ABC)): ADP C10H12N5O10P2 [cytosol] + H+ [cytosol] + Phosphate [cytosol] + Linoleic coenzyme A [peroxisome] = ATP C10H12N5O13P3 [cytosol] + H2O H2O [cytosol] + Linoleic coenzyme A [cytosol]
